# APOE (apolipoprotein E)

Organism: Homo sapiens
Source: CollecTRI2
Regulator class: other regulator or complex
Content: signed links from curated resources and from text mining of abstracts (ExTRI2); counts in brackets are statements of an increase or a decrease

Activated targets (1):
- HMGXB4 (HMG-box containing 4): Pavlidis2021; PMID 20511232

Repressed targets (1):
- LGMN (legumain): GOA
